Ortholog: cell division protein B
KEGG ortholog K28350
Symbol: cdpB

Functional classification:
* KEGG Orthology (KO) > Not Included in Pathway or Brite > Unclassified: signaling and cellular processes > Cell growth

Cross-references:
* COG: COG1873

References:
* Nussbaum P et al. Proteins containing photosynthetic reaction centre domains modulate FtsZ-based archaeal cell division. Nat Microbiol 9:698-711 (2024) doi:10.1038/s41564-024-01600-5
* Zhao S et al. Widespread photosynthesis reaction centre barrel proteins are necessary for haloarchaeal cell division. Nat Microbiol 9:712-726 (2024) doi:10.1038/s41564-024-01615-y
